Relations of Homo sapiens PRUNE2 in Comparative Toxicogenomics Database, through Pathway Commons
Pathway Commons computed the links between genes from records about chemicals. Many just mean that two genes share a chemical or a treatment in the cited papers.

PRUNE2 has its expression controlled by INS [PMID 28628672]; NOG [PMID 27188386].
PRUNE2 is affected by 17beta-estradiol [PMID 17404688]; 2,3,7,8-tetrachlorodibenzodioxine [PMID 20106945, 26232522]; 3-isobutyl-1-methyl-7H-xanthine [PMID 28628672]; 4,4'-sulfonyldiphenol [PMID 27685785]; Aflatoxin B2 alpha [PMID 30157460]; FR900359 [PMID 37730182]; N(alpha)-methyl-L-tryptophan [PMID 31054353]; S-(1,2-dichlorovinyl)-L-cysteine [PMID 35811015]; acrylamide [PMID 32763439]; aflatoxin B1 [PMID 27153756]; all-trans-retinoic acid [PMID 16288218, 21934132]; benzo[a]pyrene [PMID 20106945, 27901495, 30157460]; bisphenol A [PMID 27685785, 28628672, 35817127]; carbamazepine [PMID 25979313]; chromium(6+) [PMID 30690063]; cortisol [PMID 21267416]; cyclosporin A [PMID 20106945]; dexamethasone [PMID 25047013, 28628672]; dioxygen [PMID 24236059]; dorsomorphin [PMID 27188386]; doxorubicin [PMID 29803840]; entinostat [PMID 26272509, 27188386]; gallic acid [PMID 34408198]; indometacin [PMID 28628672]; lead(0) [PMID 28903495].
PRUNE2 is affected by lipopolysaccharide [PMID 35811015]; melphalan [PMID 22363485]; mercury dibromide [PMID 26272509, 27188386]; methotrexate [PMID 24449571]; methylmercury chloride [PMID 28001369]; nickel atom [PMID 25583101]; nickel sulfate [PMID 22714537]; panobinostat [PMID 26272509, 27188386]; paracetamol [PMID 29067470]; permethrin [PMID 37047231]; phenylmercury acetate [PMID 26272509, 27188386]; potassium chromate [PMID 22714537]; progesterone [PMID 17404688]; sunitinib [PMID 31533062]; temozolomide [PMID 31758290]; tert-butyl hydroperoxide [PMID 15336504]; testosterone enanthate [PMID 17440010]; trichostatin A [PMID 24935251, 26272509, 27188386]; valproic acid [PMID 23179753, 24383497, 24935251, 26272509, 27188386, 28001369]; vorinostat [PMID 27188386]; zoledronic acid [PMID 24714768].